Protein: Tgm2 (transglutaminase 2, C polypeptide)
Organism: Mus musculus
Source: PhosphoSitePlus regulatory sites
Protein type: EC 2.3.2.13; KINASE; Transferase
UniProt: P21981

Modified sites with a known effect (2):
- S216 phosphorylation: RDCSRRSsPIYVGRV | function: activity, induced; enzymatic activity, induced | process: cell cycle regulation; cell motility, induced; cell growth, induced; transcription, inhibited; signaling pathway regulation | note: phosphorylation of TGM2 at S216 causes NF-kB activation and downregulation of PTEN transcription, and consequently Akt activation. | PMID 22759359
- Y369 phosphorylation: QEKSEGTyCCGPVSV | process: autophagy, inhibited; signaling pathway regulation | note: regulates the Fyn?Tgm2?p53 pathway | PMID 37190106
